Organism: Homo sapiens
Type: enzyme
EC: 2.5.1.87
General function: Involved in transferase activity, transferring alkyl or aryl (other than methyl) groups
Specific function: Catalyzes cis-prenyl chain elongation to produce the polyprenyl backbone of dolichol, a glycosyl carrier-lipid required for the biosynthesis of several classes of glycoprotein.
Domains: Prenyltransf (PF01255)

Reactions:
reaction R05556 (experimental data)

Pathways:
protein glycosylation; Terpenoid backbone biosynthesis (map00900)

Associated metabolites:
Undecaprenyl diphosphate; Farnesyl pyrophosphate; Dehydrodolichol diphosphate

Gene Ontology:
Biological process: protein glycosylation
Cellular component: endoplasmic reticulum membrane
Function: transferase activity, transferring alkyl or aryl (other than methyl) groups; transferase activity; catalytic activity
Molecular function: transferase activity, transferring alkyl or aryl (other than methyl) groups
Process: metabolism; physiological process

References:
PMID 14702039, PMID 15489334, PMID 16710414, PMID 12591616

Protein: Dehydrodolichyl diphosphate synthase (gene DHDDS, UniProt Q86SQ9, HMDBP09221); also called Dedol-PP synthase, Cis-isoprenyltransferase, Epididymis tissue protein Li 189m, CIT, Cis-IPTase